Pathway figure: C and N metabolisms affected by N sources
Paper: Nitrogen Sources Reprogram Carbon and Nitrogen Metabolism to Promote Andrographolide Biosynthesis in Andrographis paniculata (Burm.f.) Nees Seedlings. Shaofen Jian, et al. Int J Mol Sci. 2024 Apr;25(7). PMC11012798, F2
Candidate Homo sapiens genes, from OCR of the figure and alias matching: FRK, GAPDH, PEPC

Caption: Overview of C and N metabolisms affected by N sources. Heatmaps show the values of log2FC. NN was used as a control. Enzymes in the pathways were labeled blue. NN—nitrate nitrogen; AN—ammonium nitrogen; UN—urea nitrogen; GN—glycine nitrogen
